Regulated operon: lrpC
Organism: Bacillus subtilis 168
Source: DBTBS 4.1

Genes
Genes Synonyms Direction Genome position Function COG ID
lrpC ydaI + 476059..476493 COG1522K

Operon evidence: Genome analysis
Reference: Beloin C, et al. (1997)
Comments: The terminator suggested by Beloin lacks a T-stretch.

Promoters

Binding factor Regulation Location Absolute position Binding seq.(cis-element) Experimental evidence
LrpC Negative -134:-120 475899..475913 TTTCATTTTATACTA Beloin C, et al. (1997): DB HB
SigA Promoter -43:+22 475990..476054 GAACTGTACTTGTCATTTACAAAAATACCCGAGATAATGTGTACAAAATCAAAAAAGAAGGATGT Beloin C, et al. (2000): PE

Terminator

No Data
